stigmatellin polyketide synthase StiE
KEGG ortholog K16409
Symbol: stiE

Pathways
- Type I polyketide structures (map01052)

Functional classification
- KEGG Orthology (KO) > Brite Hierarchies > Protein families: metabolism > Polyketide biosynthesis proteins
- Polyketide biosynthesis proteins > Polyketide synthase (PKS) > Modular type I PKS > cis-AT PKS > Stigmatellin PKS

References
- Gaitatzis N et al. The biosynthesis of the aromatic myxobacterial electron transport inhibitor stigmatellin is directed by a novel type of modular polyketide synthase. J Biol Chem 277:13082-90 (2002) PMID:11809757
